Causal activity model. Organism: Homo sapiens.

1. protein serine/threonine kinase activity, enabled by WNK4 [direct assay: PMID 16832045]
   input: OXSR1 [PMID 16832045]; STK39 [PMID 16832045]
   occurs in: bicellular tight junction (part of kidney distal convoluted tubule epithelial cell) [PMID 11498583]
   part of: renal sodium ion absorption [PMID 14608358, PMID 17975670]
   directly positively regulates (+) step 3 (OXSR1 protein serine/threonine kinase activity) [direct assay: PMID 16832045]; step 2 (STK39 protein serine/threonine kinase activity) [direct assay: PMID 16832045]

2. protein serine/threonine kinase activity, enabled by STK39 [direct assay: PMID 18270262]
   input: SLC12A3 [PMID 18270262]
   occurs in: cytoplasm (part of kidney distal convoluted tubule epithelial cell) [GO_REF:0000033]
   part of: renal sodium ion absorption [PMID 18270262]
   directly positively regulates (+) step 4 (SLC12A3 sodium:chloride symporter activity) [direct assay: PMID 18270262]

3. protein serine/threonine kinase activity, enabled by OXSR1 [direct assay: PMID 18270262]
   input: SLC12A3 [PMID 18270262]
   occurs in: cytoplasm (part of kidney distal convoluted tubule epithelial cell) [PMID 22989884]
   part of: renal sodium ion absorption [PMID 18270262]
   directly positively regulates (+) step 4 (SLC12A3 sodium:chloride symporter activity) [direct assay: PMID 18270262]

4. sodium:chloride symporter activity, enabled by SLC12A3 [direct assay: PMID 18270262]
   occurs in: plasma membrane (part of kidney distal convoluted tubule epithelial cell) [PMID 22009145]
   part of: renal sodium ion absorption [PMID 18270262]
   small-molecule inhibitor (-): Polythiazide

Gene products: OXSR1, SLC12A3, STK39, WNK4

Model: Regulation of ion transport in the distal nephron by WNK4 (Human)